MNXR115330: endo-alpha-sialidase

Reaction: N-acetylneuraminate + an N-acetyl-alpha-D-neuraminate glycoside = an N-alpha-D-acetylneuraminate-(2->8)-N-acetyl-alpha-D-neuraminate-glycoside + H2O
Not balanced or not checked.
EC numbers: 3.2.1.129 (endo-alpha-sialidase)

The same reaction in each source database:
- MetaCyc 3.2.1.129-RXN: an N-alpha-D-acetylneuraminate-(2->8)-N-acetyl-alpha-D-neuraminate-glycoside + H2O => an N-acetyl-alpha-D-neuraminate glycoside + N-acetylneuraminate
- ModelSEED rxn42863: H2O + sialyl-28-sialyl-glycoside = Neu5Ac + N-ACETYLNEURAMINATE-GLYCOSIDES
